Organism: Saccharomyces cerevisiae S288C
Source: YHTP2008, clusters from affinity purification and mass spectrometry

Subunits:
1. KAP95
2. NUP1
3. NUP2
4. NUP60
5. OGG1
6. PCT1
7. PSE1
8. SRP1
9. ULP1
10. YGR081C

Related known complex: Nuclear pore complex (NPC)

Complex: High-throughput cluster 23